A biochemical reaction

## Equation
omega-(Methylthio)-(E)-alkanal oxime + [Reduced NADPH---hemoprotein reductase] + Glutathione + Oxygen <=> (E)-1-(Glutathione-S-yl)-omega-(methylthio)alkylhydroximate + [Oxidized NADPH---hemoprotein reductase] + 2 H2O

## Compounds
  H2O (C00001, H2O)
  Oxygen (C00007, O2)
  Glutathione (C00051, C10H17N3O6S)
  [Reduced NADPH---hemoprotein reductase] (C03024)
  [Oxidized NADPH---hemoprotein reductase] (C03161)
  omega-(Methylthio)-(E)-alkanal oxime (C21535, C4H9NOS(CH2)n)
  (E)-1-(Glutathione-S-yl)-omega-(methylthio)alkylhydroximate (C21539, C14H24N4O7S2(CH2)n)

## Substrate-product pairs
  omega-(Methylthio)-(E)-alkanal oxime / (E)-1-(Glutathione-S-yl)-omega-(methylthio)alkylhydroximate (RC03482)

This reaction is (E)-omega-(methylthio)alkananaldoxime,[reduced NADPH---hemoprotein reductase]:oxygen oxidoreductase (N-hydroxylating).
KEGG reaction R11650

## Enzymes
  (methylsulfanyl)alkanaldoxime N-monooxygenase (EC 1.14.14.43)

## Comment
  two-step reaction (see R11651+R11652)

## Cross-references
  RHEA: 51995
